3',4'-dimethoxyflavone
Homo sapiens, Comparative Toxicogenomics Database, MeSH C509288

3',4'-dimethoxyflavone analog results in increased cleavage of protein:
- BCL2, CASP3, CASP6, CASP7, PARP1 (PMID 29630880)

3',4'-dimethoxyflavone results in decreased activity of protein:
- CYP1A1, CYP1A2, CYP3A4 (PMID 21053930)

3',4'-dimethoxyflavone results in decreased expression of mRNA:
- AHR (PMID 22138065)
- CYP1B1 (PMID 17637178)

3',4'-dimethoxyflavone results in increased expression of mRNA:
- CYP11B1, CYP11B2 (PMID 16396990)

3',4'-dimethoxyflavone analog results in increased phosphorylation of protein:
- MAPK1, MAPK3 (PMID 29630880)

3',4'-dimethoxyflavone analog affects the localization of protein:
- AIFM1 (PMID 29630880)

3',4'-dimethoxyflavone results in decreased expression of protein:
- ARNT (PMID 22138065)

3',4'-dimethoxyflavone analog results in decreased metabolism of protein:
- CASP4 (PMID 29630880)

Interactions in context:
- 3',4'-dimethoxyflavone inhibits the reaction [butylbenzyl phthalate results in increased expression of AHR mRNA] (PMID 22138065)
- 3',4'-dimethoxyflavone inhibits the reaction [butylbenzyl phthalate results in increased expression of AHR protein] (PMID 22138065)
- 3',4'-dimethoxyflavone inhibits the reaction [Tetrachlorodibenzodioxin binds to and results in increased activity of AHR protein] (PMID 11099636)
- 3',4'-dimethoxyflavone inhibits the reaction [[Tetrachlorodibenzodioxin binds to and results in increased activity of AHR protein] which results in increased activity of CYP1A1 protein] (PMID 11099636)
- 3',4'-dimethoxyflavone inhibits the reaction [butylbenzyl phthalate results in increased expression of ARNT mRNA] (PMID 22138065)
- 3',4'-dimethoxyflavone inhibits the reaction [butylbenzyl phthalate results in increased expression of ARNT protein] (PMID 22138065)
- 3',4'-dimethoxyflavone analog results in decreased expression of and results in increased cleavage of BAX protein (PMID 29630880)
- 3',4'-dimethoxyflavone analog results in increased activity of and results in increased cleavage of CASP8 protein (PMID 29630880)
- 3',4'-dimethoxyflavone analog results in increased activity of and results in increased cleavage of CASP9 protein (PMID 29630880)
- 3',4'-dimethoxyflavone inhibits the reaction [3,4,5,3',4'-pentachlorobiphenyl results in decreased secretion of CXCL8 protein] (PMID 25433332)
- 3',4'-dimethoxyflavone inhibits the reaction [3,4,5,3',4'-pentachlorobiphenyl results in increased secretion of CXCL8 protein] (PMID 27663891)
- 3',4'-dimethoxyflavone promotes the reaction [3,4,5,3',4'-pentachlorobiphenyl results in increased expression of CYP11B1 mRNA] (PMID 16396990)
- 3',4'-dimethoxyflavone promotes the reaction [CYP11B1 protein results in increased chemical synthesis of Hydrocortisone] (PMID 22172629)
- N-(2-(4-bromocinnamylamino)ethyl)-5-isoquinolinesulfonamide inhibits the reaction [3',4'-dimethoxyflavone results in increased expression of CYP11B1 mRNA] (PMID 22172629)
- 3',4'-dimethoxyflavone promotes the reaction [3,4,5,3',4'-pentachlorobiphenyl results in increased expression of CYP11B2 mRNA] (PMID 16396990)
- 3',4'-dimethoxyflavone inhibits the reaction [3,4,5,3',4'-pentachlorobiphenyl results in increased expression of CYP1A1 mRNA] (PMID 16396990, 25433332)
- 3',4'-dimethoxyflavone inhibits the reaction [baicalin results in increased expression of CYP1A1 mRNA] (PMID 26204831)
- 3',4'-dimethoxyflavone inhibits the reaction [baicalin results in increased expression of CYP1A1 protein] (PMID 26204831)
- 3',4'-dimethoxyflavone inhibits the reaction [Benzo(a)pyrene results in increased expression of and results in increased activity of CYP1A1 protein] (PMID 16484233)
- 3',4'-dimethoxyflavone inhibits the reaction [Benzo(a)pyrene results in increased expression of CYP1A1 mRNA] (PMID 16484233, 28351761)
- 3',4'-dimethoxyflavone inhibits the reaction [Plant Extracts results in increased expression of CYP1A1 mRNA] (PMID 19794518)
- 3',4'-dimethoxyflavone affects the reaction [Tobacco Smoke Pollution analog results in increased expression of CYP1A2 mRNA] (PMID 28357125)
- 3',4'-dimethoxyflavone inhibits the reaction [baicalin results in increased expression of CYP1A2 mRNA] (PMID 26204831)
- 3',4'-dimethoxyflavone inhibits the reaction [baicalin results in increased expression of CYP1A2 protein] (PMID 26204831)
- 3',4'-dimethoxyflavone inhibits the reaction [Tetrachlorodibenzodioxin results in increased expression of CYP1A2 mRNA] (PMID 28357125)
- 3',4'-dimethoxyflavone binds to and results in decreased activity of CYP1B1 protein (PMID 21053930)
- 3',4'-dimethoxyflavone inhibits the reaction [Benzo(a)pyrene results in increased activity of CYP1B1 protein] (PMID 16484233)
- 3',4'-dimethoxyflavone inhibits the reaction [Benzo(a)pyrene results in increased expression of CYP1B1 mRNA] (PMID 16530937, 19919601)
- 3',4'-dimethoxyflavone inhibits the reaction [Benzo(a)pyrene results in increased expression of CYP1B1 protein] (PMID 16530937)
- 3',4'-dimethoxyflavone inhibits the reaction [butylbenzyl phthalate results in increased expression of CYP1B1 mRNA] (PMID 22138065)
- 3',4'-dimethoxyflavone inhibits the reaction [butylbenzyl phthalate results in increased expression of CYP1B1 protein] (PMID 22138065)
- 3',4'-dimethoxyflavone inhibits the reaction [Plant Extracts results in increased expression of CYP1B1 mRNA] (PMID 19794518)
- 3',4'-dimethoxyflavone inhibits the reaction [CYP2C9 protein results in increased hydroxylation of Flurbiprofen] (PMID 21053930)
- 3',4'-dimethoxyflavone inhibits the reaction [Benzo(a)pyrene results in increased activity of EPHX1 protein] (PMID 16484233)
- 3',4'-dimethoxyflavone inhibits the reaction [3,4,5,3',4'-pentachlorobiphenyl results in increased expression of HSD17B7 mRNA] (PMID 27663891)
- 3',4'-dimethoxyflavone inhibits the reaction [3,4,5,3',4'-pentachlorobiphenyl results in increased expression of HSD17B7 protein] (PMID 27663891)
- 3',4'-dimethoxyflavone inhibits the reaction [IL1B protein results in increased secretion of IL6 protein] (PMID 24134915)
- 3',4'-dimethoxyflavone inhibits the reaction [Tetrachlorodibenzodioxin results in increased expression of IL1B protein] (PMID 15019843)
- 3',4'-dimethoxyflavone inhibits the reaction [Benzo(a)pyrene results in increased expression of IL24 mRNA] (PMID 28351761)
- 3',4'-dimethoxyflavone inhibits the reaction [Benzo(a)pyrene results in increased expression of IL24 protein] (PMID 28351761)
- 3',4'-dimethoxyflavone inhibits the reaction [Particulate Matter results in increased expression of and results in increased secretion of IL24 protein] (PMID 28351761)
- 3',4'-dimethoxyflavone inhibits the reaction [Particulate Matter results in increased expression of IL24 mRNA] (PMID 28351761)
- 3',4'-dimethoxyflavone inhibits the reaction [3,4,5,3',4'-pentachlorobiphenyl results in increased secretion of IL6 protein] (PMID 27663891)

Effects on cell and tissue processes:
- 3',4'-dimethoxyflavone analog results in increased apoptotic DNA fragmentation, in HL-60 Cells (PMID 29630880)
- 3',4'-dimethoxyflavone analog results in increased apoptotic DNA fragmentation, in U937 Cells (PMID 29630880)
- 3',4'-dimethoxyflavone analog results in increased apoptotic DNA fragmentation, in Blood, Cell Line, Tumor (PMID 29630880)
- 3',4'-dimethoxyflavone inhibits the reaction [3,4,5,3',4'-pentachlorobiphenyl results in increased estradiol secretion], in Endometrium, Stromal Cells, Cells, Cultured (PMID 27663891)
- 3',4'-dimethoxyflavone analog results in increased negative regulation of mitotic cell cycle, in HL-60 Cells (PMID 29630880)
- 3',4'-dimethoxyflavone analog results in increased negative regulation of mitotic cell cycle, in U937 Cells (PMID 29630880)
- 3',4'-dimethoxyflavone analog results in increased negative regulation of mitotic cell cycle, in Blood, Cell Line, Tumor (PMID 29630880)
- 3',4'-dimethoxyflavone inhibits the reaction [IL1B protein results in increased prostaglandin biosynthetic process], in Caco-2 Cells (PMID 24134915)
- 3',4'-dimethoxyflavone inhibits the reaction [[[butylbenzyl phthalate affects protein import into nucleus] which results in increased import of AHR protein] which results in increased expression of SPHK1 mRNA], in MCF-7 Cells (PMID 27129165)
- 3',4'-dimethoxyflavone analog results in increased reactive oxygen species biosynthetic process, in HL-60 Cells (PMID 29630880)
- 3',4'-dimethoxyflavone analog results in increased reactive oxygen species biosynthetic process, in U937 Cells (PMID 29630880)
- 3',4'-dimethoxyflavone analog affects regulation of mitochondrial membrane potential, in HL-60 Cells (PMID 29630880)
- 3',4'-dimethoxyflavone analog results in increased release of cytochrome c from mitochondria, in HL-60 Cells (PMID 29630880)
- 3',4'-dimethoxyflavone analog results in increased release of cytochrome c from mitochondria, in U937 Cells (PMID 29630880)
- 3',4'-dimethoxyflavone analog results in increased release of cytochrome c from mitochondria, in Blood, Cell Line, Tumor (PMID 29630880)
- 3',4'-dimethoxyflavone analog inhibits the reaction [ABCB1 protein results in decreased response to xenobiotic stimulus], in K562 Cells (PMID 29630880)
